Drug: Cicloprolol hydrochloride (USAN)
KEGG drug D03490

[Properties]
  Formula: C18H29NO4. HCl
  Exact mass: 359.1863
  Mol weight: 359.8881

[Efficacy]
  Antihypertensive, beta1-Adrenergic receptor antagonist

[Targets]
  ADRB1

[Pathways of the targets]
  Neuroactive ligand-receptor interaction (hsa04080)
  Adrenergic signaling in cardiomyocytes (hsa04261)

[Interactions]
  Drug interaction

[Class]
  Cardiovascular agent
  DG01466  Adrenergic receptor antagonist
  DG01464  beta-Adrenergic receptor antagonist (Beta blocker)
  DG01461  beta1-Adrenergic receptor antagonist

[Classification]
  Drug groups > Cardiovascular agent > DG01466  Adrenergic receptor antagonist > DG01464  beta-Adrenergic receptor antagonist (Beta blocker) > DG01461  beta1-Adrenergic receptor antagonist
  Target-based classification of drugs > G Protein-coupled receptors > Rhodopsin family > Adrenaline > ADRB1

[Cross-references]
  CAS: 63686-79-3
  PubChem: 17397626
  LigandBox: D03490
